MNXR141424: reaction in the MetaNetX namespace

Reaction: Cytochrome c (MNXM1108008) + NADPH (MNXM738702) = NADP(+) (MNXM5) + Reduced cytochrome c (MNXM731982)
Not balanced or not checked.
Compounds:
- Cytochrome c (MNXM1108008; sabiorkM:2072), C42H52FeN8O6S2, charge 0, SMILES CN=C(O)C(N)CSC(C)C1=C(C)/C2=C/C3=C(C(C)SCC(N)C(=O)[N-]C)C(C)=C(/C=C4NC(=C\C5=N/C(=C\C1=N2)C(C)=C5CCC(=O)O)/C(CCC(=O)[O-])=C\4C)N3.[Fe+2]
- NADPH (MNXM738702; chebi:57783), C21H26N7O17P3, charge -4, SMILES NC(=O)C1=CN([C@@H]2O[C@H](COP(=O)([O-])OP(=O)([O-])OC[C@H]3O[C@@H](N4C=NC5=C4N=CN=C5N)[C@H](OP(=O)([O-])[O-])[C@@H]3O)[C@@H](O)[C@H]2O)C=CC1
- NADP(+) (MNXM5; chebi:58349), C21H25N7O17P3, charge -3, SMILES NC(=O)C1=CC=C[N+]([C@@H]2O[C@H](COP(=O)([O-])OP(=O)([O-])OC[C@H]3O[C@@H](N4C=NC5=C4N=CN=C5N)[C@H](OP(=O)([O-])[O-])[C@@H]3O)[C@@H](O)[C@H]2O)=C1
- Reduced cytochrome c (MNXM731982; sabiorkM:2881)
EC numbers: 1.14.14.1 (unspecific monooxygenase); 1.18.1.2 (ferredoxin--NADP(+) reductase); 1.6.2.2 (cytochrome-b5 reductase); 1.6.2.4 (NADPH--hemoprotein reductase)

The same reaction in each source database:
- SABIO-RK 10551: H+ + NADPH + Cytochrome c = NADP+ + Reduced cytochrome c
